Organism: Homo sapiens
Type: enzyme
EC: 4.1.1.28
General function: Involved in carboxy-lyase activity
Domains: Pyridoxal_deC (PF00282)

Associated metabolites:
Pyridoxal 5'-phosphate

Gene Ontology:
Function: binding; catalytic activity; lyase activity; carbon-carbon lyase activity; carboxy-lyase activity; cofactor binding; pyridoxal phosphate binding
Process: metabolic process; cellular metabolic process; organic acid metabolic process; oxoacid metabolic process; carboxylic acid metabolic process; cellular amino acid and derivative metabolic process

Protein: Putative L-Dopa decarboxylase (gene DDC, UniProt Q5W5T9, HMDBP08995, locus 7p12.2)